Pathway: fatty acid biosynthesis
Organism: Exiguobacterium artemiae (strain DSM 17290 / CCUG 55495 / CIP 109462 / JCM 13490 / 255-15) (Exiguobacterium sibiricum)

Class: Lipid metabolism

Member: Acyl carrier protein, gene acpP (Exig_1907), UniProt B1YIN3
  Location: Cytoplasm
  Function: Carrier of the growing fatty acid chain in fatty acid biosynthesis.
  Evidence for the pathway: by sequence model
